Sufu: innate immunity interactions
Curated in InnateDB. Organism: Mus musculus.

- Cebpz interacts with Sufu (physical association). two hybrid, PMID 14611647
- Hmga1 interacts with Sufu (physical association). two hybrid, PMID 14611647
- Lgals3 interacts with Sufu (physical association). two hybrid, PMID 14611647
- Pias1 interacts with Sufu (physical association). two hybrid, PMID 14611647
- Prdx5 interacts with Sufu (physical association). two hybrid, PMID 14611647
- Rnf19a interacts with Sufu (physical association). two hybrid, PMID 14611647
- Sap18 interacts with Sufu (physical association). two hybrid, PMID 14611647; anti tag coimmunoprecipitation, epithelial cell, cervical cancer cell line, PMID 14611647
- Setdb1 interacts with Sufu (physical association). two hybrid, PMID 14611647
- Sufu interacts with Hnrnpa1 (physical association). two hybrid, PMID 14611647
- Sufu interacts with Ncoa3 (physical association). two hybrid, PMID 14611647
- Sufu interacts with Tal1 (physical association; Sufu dna). chromatin immunoprecipitation assay, hematopoietic progenitor cell, hematopoietic cell line, PMID 19346495
- Zfp219 interacts with Sufu (physical association). two hybrid, PMID 14611647